Li-Fraumeni Syndrome
Organism: Homo sapiens
Source: DisGeNet, disease

Members (4):
- CDKN2A, CHEK2, MDM2, TP53